Pathway figure: Illustration of proposed mechanisms of stem cell therapy in rescuing ischemia-reperfusion induced acute kidney injury
Paper: The Anti-Inflammatory, Anti-Oxidative, and Anti-Apoptotic Benefits of Stem Cells in Acute Ischemic Kidney Injury. Kuo-Hua Lee, et al. Int J Mol Sci. 2019 Jul;20(14):3529. PMC6678402, F2
Candidate Homo sapiens genes, from OCR of the figure and alias matching: MAF, TNF, FAS, TEC, ELL

Caption: Illustration of proposed mechanisms of stem cell therapy in rescuing ischemia-reperfusion induced acute kidney injury. The therapeutic effects of mesenchymal stem cells, induced pluripotent stem cells, and their conditioned medium containing soluble factors and extracellular vesicles include: (1) Anti-oxidation, which may act through activation of the Nrf2/ARE pathway and, subsequently, upregulation of antioxidative enzymes against oxidative stress; (2) anti-inflammation, via immunosuppressive effects on immune cells and inhibition of NF-κB transcriptional activity; and (3) anti-apoptosis, possibly through decreased tumor necrosis factor-induced intrinsic apoptosis signaling. Abbreviations: Nrf2, NF-E2-related factor 2; ARE, antioxidant responsive element; TNF-α, tumor necrosis factor-α; TNFR, tumor necrosis factor receptor; TRAIL, TNF-related apoptosis-inducing ligand; TEC, tubular epithelial cell; NF-κB, nuclear factor-κB; MCP-1, monocyte chemoattractant protein 1; IFN-γ, Interferon-γ.
